Organism: Bacillus cytotoxicus (strain DSM 22905 / CIP 110041 / 391-98 / NVH 391-98)

Sub-pathway: GMP from XMP (L-Gln route)
Step 1 of 1: GMP synthase [glutamine-hydrolyzing], gene guaA (Bcer98_0253), UniProt A7GKG1, EC 6.3.5.2
  XMP + L-glutamine + ATP + H2O = GMP + L-glutamate + AMP + diphosphate + 2 H(+) [RHEA:11680]
  Function: Catalyzes the synthesis of GMP from XMP.
  Evidence for the pathway: by sequence model

Pathway: GMP biosynthesis (purine metabolism) in Bacillus cytotoxicus (strain DSM 22905 / CIP 110041 / 391-98 / NVH 391-98).
